# LPP1, phosphatidate phosphatase LPP1 (Saccharomyces cerevisiae S288c)

Lipid-related gene in the LIPID MAPS Proteome Database (LMP007525). Gene ID 852114. UniProt Q04396.

Synonyms: -
EC Number: 3.1.3.-
Catalytic Activity: A 1,2-diacylglycerol 3-phosphate + H(2)O = a 1,2-diacyl-sn-glycerol + phosphate
Catalytic Activity: A 1,2-diacylglycerol 3-phosphate + H(2)O = a 1,2-diacyl-sn-glycerol + phosphate. {ECO:0000269 PubMed:9603941}.
Catalytic Activity: Diacylglycerol pyrophosphate + H(2)O = phosphatidate + phosphate
Catalytic Activity: Diacylglycerol pyrophosphate + H(2)O = phosphatidate + phosphate. {ECO:0000269 PubMed:9603941}.
Enzyme Regulation: PA phosphatase activity is magnesium ion- independent and potently inhibited by N-ethylmaleimide. Also inhibited by phenylglyoxal and propranolol
Enzyme Regulation: PA phosphatase activity is magnesium ion- independent and potently inhibited by N-ethylmaleimide. Also inhibited by phenylglyoxal and propranolol. {ECO:0000269 PubMed:10685032}.
Function: Catalyzes the dephosphorylation of diacylglycerol phosphate (DGPP) to phosphatidate (PA) and the subsequent dephosphorylation of PA to diacylglycerol (DAG). Together with DPP1, regulates intracellular DGPP and PA levels which are phospholipid molecules believed to play a signaling role in stress response. Can also use lysophosphatidic acid (LPA) as a substrate. Substrate preference is PA > DGPP > LPA
Function: Catalyzes the dephosphorylation of diacylglycerol phosphate (DGPP) to phosphatidate (PA) and the subsequent dephosphorylation of PA to diacylglycerol (DAG). Together with DPP1, regulates intracellular DGPP and PA levels which are phospholipid molecules believed to play a signaling role in stress response. Can also use lysophosphatidic acid (LPA) as a substrate. Substrate preference is PA > DGPP > LPA. {ECO:0000269 PubMed:10685032, ECO:0000269 PubMed:9603941}.
Similarity: Belongs to the PA-phosphatase related phosphoesterase family
Similarity: Belongs to the PA-phosphatase related phosphoesterase family. {ECO:0000305}.
Subcellular Location: Golgi apparatus membrane {ECO:0000269 PubMed:14562095}; Multi-pass membrane protein {ECO:0000269 PubMed:14562095}.
Subcellular Location: Golgi apparatus membrane ; Multi-pass membrane protein .
BioCyc pathways: triacylglycerol biosynthesis
GO function: phosphatidate phosphatase activity (IDA)
GO process: dephosphorylation (IDA); phospholipid metabolic process (IMP)
GO component: Golgi apparatus (IEA); integral component of membrane (IEA); membrane (IDA)
Domains: Phosphatidic acid phosphatase type 2/haloperoxidase